Methionyl-tRNA synthetase, cytoplasmic (gene MARS, UniProt Q2T9L8, BMDBP01251)

Organism: Bos taurus
Type: enzyme
EC: 6.1.1.10
General function: Translation, ribosomal structure and biogenesis
Specific function: Catalyzes the specific attachment of an amino acid to its cognate tRNA in a 2 step reaction: the amino acid (AA) is first activated by ATP to form AA-AMP and then transferred to the acceptor end of the tRNA.

Associated metabolites
L-Methionine

Pathways
Methionine Metabolism (SMP0087249); Protein Synthesis: Methionine (SMP0119405); Selenoamino Acid Metabolism (SMP0087161)